6-chloro-2-(1-piperazinyl)pyrazine
organism not stated, Comparative Toxicogenomics Database, MeSH C014896

Interactions in context:
- 6-chloro-2-(1-piperazinyl)pyrazine binds to and results in increased activity of HTR2C protein (PMID 10541732, 16146672, 20520599)
